Oxidative stress injuries in COPD.Notes: Oxidative irritants including tobacco smoke directly affect the epithelial cells, macrophages, and edematous basal membrane
Mitochondrial alterations during oxidative stress in chronic obstructive pulmonary disease. Ying Jiang, et al. Int J Chron Obstruct Pulmon Dis. 2017;12:1153-1162. PMC5402882, Figure 3

Mechanisms of oxidative stress injuries in COPD.Notes: Oxidative irritants including tobacco smoke directly affect the epithelial cells, macrophages, and edematous basal membrane. The ASM markedly increases under excess exposure of ROS. The activated macrophage passes oxidative signaling to neutrophils and Th cells, which causes imbalance in protease/antiprotease system and overexpressions of MMP-9 as well as NE. The increased expression of NE induces the TNF-α by the NF-κB signaling pathway, which accelerates apoptosis of epithelial cells.Abbreviations: ASM, airway smooth muscle; COPD, chronic obstructive pulmonary disease; IL, interleukin; MMP, matrix metalloproteinase; MUC5AC, mucin 5AC; NE, neutrophil elastase; ROS, reactive oxygen species; TNF, tumor necrosis factor.
